L-lysine biosynthesis via DAP pathway in Escherichia coli (strain K12 / DH10B)

Class: Amino-acid biosynthesis

Sub-pathway: (S)-tetrahydrodipicolinate from L-aspartate
Step 4 of 4: 4-hydroxy-tetrahydrodipicolinate reductase, gene dapB (ECDH10B_0032), UniProt B1XBF6, EC 1.17.1.8
  (S)-2,3,4,5-tetrahydrodipicolinate + NAD(+) + H2O = (2S,4S)-4-hydroxy-2,3,4,5-tetrahydrodipicolinate + NADH + H(+) [RHEA:35323]
  (S)-2,3,4,5-tetrahydrodipicolinate + NADP(+) + H2O = (2S,4S)-4-hydroxy-2,3,4,5-tetrahydrodipicolinate + NADPH + H(+) [RHEA:35331]
  Location: Cytoplasm
  Evidence for the pathway: by sequence model

Sub-pathway: LL-2,6-diaminopimelate from (S)-tetrahydrodipicolinate (succinylase route)
Step 1 of 3: 2,3,4,5-tetrahydropyridine-2,6-dicarboxylate N-succinyltransferase, gene dapD (ECDH10B_0145), UniProt B1XD35, EC 2.3.1.117
  (S)-2,3,4,5-tetrahydrodipicolinate + succinyl-CoA + H2O = (S)-2-succinylamino-6-oxoheptanedioate + CoA [RHEA:17325]
  Location: Cytoplasm
  Evidence for the pathway: by sequence model
Step 3 of 3: Succinyl-diaminopimelate desuccinylase, gene dapE (ECDH10B_2637), UniProt B1XAE3, EC 3.5.1.18
  N-succinyl-(2S,6S)-2,6-diaminopimelate + H2O = (2S,6S)-2,6-diaminopimelate + succinate [RHEA:22608]
  Cofactors: Zn(2+), Co(2+)
  Function: Catalyzes the hydrolysis of N-succinyl-L,L-diaminopimelic acid (SDAP), forming succinate and LL-2,6-diaminopimelate (DAP), an intermediate involved in the bacterial biosynthesis of lysine and meso-diaminopimelic acid, an essential component of bacterial cell walls.
  Evidence for the pathway: by sequence model

Sub-pathway: DL-2,6-diaminopimelate from LL-2,6-diaminopimelate
Step 1 of 1: Diaminopimelate epimerase, gene dapF (ECDH10B_4001), UniProt B1XAH6, EC 5.1.1.7
  (2S,6S)-2,6-diaminopimelate = meso-2,6-diaminopimelate [RHEA:15393]
  Location: Cytoplasm
  Evidence for the pathway: by sequence model
